Triclosan (part 2 of 3)
Homo sapiens, Comparative Toxicogenomics Database, MeSH D014260

- [Triclosan co-treated with Glycochenodeoxycholic Acid co-treated with Deoxycholic Acid co-treated with Chenodeoxycholic Acid co-treated with Glycodeoxycholic Acid co-treated with Glycocholic Acid] results in decreased expression of AKR1D1 mRNA (PMID 34589561)
- [Glycochenodeoxycholic Acid co-treated with Deoxycholic Acid co-treated with Chenodeoxycholic Acid co-treated with Glycodeoxycholic Acid co-treated with Glycocholic Acid co-treated with Triclosan] results in decreased expression of AKR7A3 mRNA (PMID 33819548)
- [Triclosan co-treated with Glycochenodeoxycholic Acid co-treated with Deoxycholic Acid co-treated with Chenodeoxycholic Acid co-treated with Glycodeoxycholic Acid co-treated with Glycocholic Acid] results in decreased expression of ALDOB mRNA (PMID 34589561)
- Triclosan binds to and results in decreased activity of AR protein (PMID 27436773)
- Triclosan binds to and results in increased activity of AR protein (PMID 20943248)
- Triclosan inhibits the reaction [[6-fluorotestosterone co-treated with Norgestrel] binds to and results in increased activity of AR protein] (PMID 33049310)
- Triclosan inhibits the reaction [Dihydrotestosterone results in increased activity of AR protein] (PMID 28728110)
- Triclosan inhibits the reaction [Metribolone results in increased activity of AR protein] (PMID 18324785, 29427707)
- Triclosan promotes the reaction [Dihydrotestosterone binds to and results in increased activity of AR protein] (PMID 20943248)
- [Triclosan co-treated with Glycochenodeoxycholic Acid co-treated with Deoxycholic Acid co-treated with Chenodeoxycholic Acid co-treated with Glycodeoxycholic Acid co-treated with Glycocholic Acid] results in decreased expression of ASCL1 mRNA (PMID 34589561)
- Fulvestrant inhibits the reaction [Triclosan results in decreased expression of BAX mRNA] (PMID 24835555)
- Triclosan promotes the reaction [Lipopolysaccharides results in increased expression of BMP2 mRNA] (PMID 20507366)
- Triclosan promotes the reaction [Lipopolysaccharides results in increased expression of BMP6 mRNA] (PMID 20507366)
- [Triclosan co-treated with Glycochenodeoxycholic Acid co-treated with Deoxycholic Acid co-treated with Chenodeoxycholic Acid co-treated with Glycodeoxycholic Acid co-treated with Glycocholic Acid] results in decreased expression of C4BPA mRNA (PMID 34589561)
- [Triclosan co-treated with Glycochenodeoxycholic Acid co-treated with Deoxycholic Acid co-treated with Chenodeoxycholic Acid co-treated with Glycodeoxycholic Acid co-treated with Glycocholic Acid] results in decreased expression of C9 mRNA (PMID 34589561)
- [CACUL1 gene SNP affects the susceptibility to [Endocrine Disruptors results in increased abundance of Triclosan]] which affects the abundance of 8-Hydroxy-2'-Deoxyguanosine (PMID 34619205)
- [Glycochenodeoxycholic Acid co-treated with Deoxycholic Acid co-treated with Chenodeoxycholic Acid co-treated with Glycodeoxycholic Acid co-treated with Glycocholic Acid co-treated with Triclosan] results in decreased expression of CAT mRNA (PMID 33819548)
- Triclosan inhibits the reaction [Testosterone results in increased activity of CAT protein] (PMID 17992702)
- [Triclosan co-treated with NADP] binds to CBR1 protein (PMID 25526675)
- ESR1 mutant form inhibits the reaction [Triclosan results in increased expression of CCND1 mRNA] (PMID 24684733)
- Fulvestrant inhibits the reaction [Triclosan results in increased expression of CCND1 mRNA] (PMID 24684733, 24835555)
- Triclosan inhibits the reaction [Lipopolysaccharides results in increased expression of CD70 mRNA] (PMID 20507366)
- 3,3'-diindolylmethane inhibits the reaction [Triclosan results in decreased expression of CDH1 protein] (PMID 28844962)
- Fulvestrant inhibits the reaction [Triclosan results in decreased expression of CDH1 protein] (PMID 28844962)
- plerixafor inhibits the reaction [Triclosan results in decreased expression of CDH1 protein] (PMID 28844962)
- 3,3'-diindolylmethane inhibits the reaction [Triclosan results in increased expression of CDH2 protein] (PMID 28844962)
- Fulvestrant inhibits the reaction [Triclosan results in increased expression of CDH2 protein] (PMID 28844962)
- Fulvestrant inhibits the reaction [Triclosan results in decreased expression of CDKN1A mRNA] (PMID 24835555)
- [Triclosan co-treated with Glycochenodeoxycholic Acid co-treated with Deoxycholic Acid co-treated with Chenodeoxycholic Acid co-treated with Glycodeoxycholic Acid co-treated with Glycocholic Acid] results in decreased expression of CFHR4 mRNA (PMID 34589561)
- Triclosan inhibits the reaction [CGB3 protein results in increased abundance of Testosterone] (PMID 22461451)
- [Triclosan co-treated with Glycochenodeoxycholic Acid co-treated with Deoxycholic Acid co-treated with Chenodeoxycholic Acid co-treated with Glycodeoxycholic Acid co-treated with Glycocholic Acid] results in increased expression of CMPK2 mRNA (PMID 34589561)
- [Triclosan co-treated with Glycochenodeoxycholic Acid co-treated with Deoxycholic Acid co-treated with Chenodeoxycholic Acid co-treated with Glycodeoxycholic Acid co-treated with Glycocholic Acid] results in decreased expression of CPS1 mRNA (PMID 34589561)
- Triclosan inhibits the reaction [Lipopolysaccharides results in increased expression of CSF2 mRNA] (PMID 20507366)
- 3,3'-diindolylmethane inhibits the reaction [Triclosan results in increased expression of CTSB protein] (PMID 28844962)
- Fulvestrant inhibits the reaction [Triclosan results in increased expression of CTSB protein] (PMID 28844962)
- 3,3'-diindolylmethane inhibits the reaction [Triclosan results in increased expression of CTSD protein] (PMID 28844962)
- Fulvestrant inhibits the reaction [Triclosan results in increased expression of CTSD protein] (PMID 28844962)
- [Triclosan co-treated with Glycochenodeoxycholic Acid co-treated with Deoxycholic Acid co-treated with Chenodeoxycholic Acid co-treated with Glycodeoxycholic Acid co-treated with Glycocholic Acid] results in increased expression of CXCL11 mRNA (PMID 34589561)
- 3,3'-diindolylmethane inhibits the reaction [Triclosan results in increased expression of CXCR4 protein] (PMID 28844962)
- Fulvestrant inhibits the reaction [Triclosan results in increased expression of CXCR4 protein] (PMID 28844962)
- plerixafor inhibits the reaction [Triclosan results in increased expression of CXCR4 protein] (PMID 28844962)
- [Glycochenodeoxycholic Acid co-treated with Deoxycholic Acid co-treated with Chenodeoxycholic Acid co-treated with Glycodeoxycholic Acid co-treated with Glycocholic Acid co-treated with Triclosan] results in decreased expression of CYP2B6 mRNA (PMID 33819548)
- [Triclosan co-treated with Glycochenodeoxycholic Acid co-treated with Deoxycholic Acid co-treated with Chenodeoxycholic Acid co-treated with Glycodeoxycholic Acid co-treated with Glycocholic Acid] results in decreased expression of CYP2E1 mRNA (PMID 34589561)
- [Glycochenodeoxycholic Acid co-treated with Deoxycholic Acid co-treated with Chenodeoxycholic Acid co-treated with Glycodeoxycholic Acid co-treated with Glycocholic Acid co-treated with Triclosan] results in decreased expression of CYP7A1 mRNA (PMID 33819548)
- [Triclosan co-treated with Glycochenodeoxycholic Acid co-treated with Deoxycholic Acid co-treated with Chenodeoxycholic Acid co-treated with Glycodeoxycholic Acid co-treated with Glycocholic Acid] results in decreased expression of CYP7A1 mRNA (PMID 34589561)
- [Triclosan co-treated with Glycochenodeoxycholic Acid co-treated with Deoxycholic Acid co-treated with Chenodeoxycholic Acid co-treated with Glycodeoxycholic Acid co-treated with Glycocholic Acid] results in increased expression of DHRS9 mRNA (PMID 34589561)
- [Glycochenodeoxycholic Acid co-treated with Deoxycholic Acid co-treated with Chenodeoxycholic Acid co-treated with Glycodeoxycholic Acid co-treated with Glycocholic Acid co-treated with Triclosan] results in increased expression of DNAJC10 mRNA (PMID 33819548)
- [Triclosan co-treated with Glycochenodeoxycholic Acid co-treated with Deoxycholic Acid co-treated with Chenodeoxycholic Acid co-treated with Glycodeoxycholic Acid co-treated with Glycocholic Acid] results in increased expression of EPSTI1 mRNA (PMID 34589561)
- Triclosan binds to and results in increased activity of ESR1 protein (PMID 33049310)
- Triclosan inhibits the reaction [Estradiol binds to ESR1 protein] (PMID 17992702)
- Triclosan inhibits the reaction [Estradiol results in increased activity of ESR1 protein] (PMID 18795164)
- Triclosan inhibits the reaction [Estradiol binds to ESR2 protein] (PMID 17992702)
- [Triclosan co-treated with Glycochenodeoxycholic Acid co-treated with Deoxycholic Acid co-treated with Chenodeoxycholic Acid co-treated with Glycodeoxycholic Acid co-treated with Glycocholic Acid] results in decreased expression of ETNPPL mRNA (PMID 34589561)
- [Triclosan co-treated with Glycochenodeoxycholic Acid co-treated with Deoxycholic Acid co-treated with Chenodeoxycholic Acid co-treated with Glycodeoxycholic Acid co-treated with Glycocholic Acid] results in increased expression of FETUB mRNA (PMID 34589561)
- [Glycochenodeoxycholic Acid co-treated with Deoxycholic Acid co-treated with Chenodeoxycholic Acid co-treated with Glycodeoxycholic Acid co-treated with Glycocholic Acid co-treated with Triclosan] results in decreased expression of FMO1 mRNA (PMID 33819548)
- Triclosan inhibits the reaction [Lipopolysaccharides results in increased expression of GDF2 mRNA] (PMID 20507366)
- Triclosan inhibits the reaction [Lipopolysaccharides results in increased expression of GDF3 mRNA] (PMID 20507366)
- Triclosan inhibits the reaction [Lipopolysaccharides results in increased expression of GDF5 mRNA] (PMID 20507366)
- Triclosan inhibits the reaction [Lipopolysaccharides results in increased expression of GDF9 mRNA] (PMID 20507366)
- [Triclosan co-treated with Glycochenodeoxycholic Acid co-treated with Deoxycholic Acid co-treated with Chenodeoxycholic Acid co-treated with Glycodeoxycholic Acid co-treated with Glycocholic Acid] results in decreased expression of GLYAT mRNA (PMID 34589561)
- [Glycochenodeoxycholic Acid co-treated with Deoxycholic Acid co-treated with Chenodeoxycholic Acid co-treated with Glycodeoxycholic Acid co-treated with Glycocholic Acid co-treated with Triclosan] results in decreased expression of GSTA1 mRNA (PMID 33819548)
- [Glycochenodeoxycholic Acid co-treated with Deoxycholic Acid co-treated with Chenodeoxycholic Acid co-treated with Glycodeoxycholic Acid co-treated with Glycocholic Acid co-treated with Triclosan] results in decreased expression of GSTA3 mRNA (PMID 33819548)
- [Glycochenodeoxycholic Acid co-treated with Deoxycholic Acid co-treated with Chenodeoxycholic Acid co-treated with Glycodeoxycholic Acid co-treated with Glycocholic Acid co-treated with Triclosan] results in decreased expression of GSTT1 mRNA (PMID 33819548)
- [Triclosan co-treated with Glycochenodeoxycholic Acid co-treated with Deoxycholic Acid co-treated with Chenodeoxycholic Acid co-treated with Glycodeoxycholic Acid co-treated with Glycocholic Acid] results in decreased expression of HAO2 mRNA (PMID 34589561)
- [Triclosan co-treated with Glycochenodeoxycholic Acid co-treated with Deoxycholic Acid co-treated with Chenodeoxycholic Acid co-treated with Glycodeoxycholic Acid co-treated with Glycocholic Acid] results in increased expression of HERC6 mRNA (PMID 34589561)
- [Triclosan co-treated with Glycochenodeoxycholic Acid co-treated with Deoxycholic Acid co-treated with Chenodeoxycholic Acid co-treated with Glycodeoxycholic Acid co-treated with Glycocholic Acid] results in increased expression of HSPA6 mRNA (PMID 34589561)
- [Triclosan co-treated with Glycochenodeoxycholic Acid co-treated with Deoxycholic Acid co-treated with Chenodeoxycholic Acid co-treated with Glycodeoxycholic Acid co-treated with Glycocholic Acid] results in increased expression of IFI27 mRNA (PMID 34589561)
- [Triclosan co-treated with Glycochenodeoxycholic Acid co-treated with Deoxycholic Acid co-treated with Chenodeoxycholic Acid co-treated with Glycodeoxycholic Acid co-treated with Glycocholic Acid] results in increased expression of IFI44 mRNA (PMID 34589561)
- [Triclosan co-treated with Glycochenodeoxycholic Acid co-treated with Deoxycholic Acid co-treated with Chenodeoxycholic Acid co-treated with Glycodeoxycholic Acid co-treated with Glycocholic Acid] results in increased expression of IFI44L mRNA (PMID 34589561)
- [Triclosan co-treated with Glycochenodeoxycholic Acid co-treated with Deoxycholic Acid co-treated with Chenodeoxycholic Acid co-treated with Glycodeoxycholic Acid co-treated with Glycocholic Acid] results in increased expression of IFI6 mRNA (PMID 34589561)
- [Triclosan co-treated with Glycochenodeoxycholic Acid co-treated with Deoxycholic Acid co-treated with Chenodeoxycholic Acid co-treated with Glycodeoxycholic Acid co-treated with Glycocholic Acid] results in increased expression of IFIT1 mRNA (PMID 34589561)
- [Triclosan co-treated with Glycochenodeoxycholic Acid co-treated with Deoxycholic Acid co-treated with Chenodeoxycholic Acid co-treated with Glycodeoxycholic Acid co-treated with Glycocholic Acid] results in increased expression of IFIT3 mRNA (PMID 34589561)
- [Triclosan co-treated with Glycochenodeoxycholic Acid co-treated with Deoxycholic Acid co-treated with Chenodeoxycholic Acid co-treated with Glycodeoxycholic Acid co-treated with Glycocholic Acid] results in increased expression of IFITM1 mRNA (PMID 34589561)
- Triclosan inhibits the reaction [Lipopolysaccharides results in increased expression of IFNA4 mRNA] (PMID 20507366)
- [Progesterone co-treated with Triclosan] results in increased expression of IGFBP1 mRNA (PMID 26604029)
- Progesterone promotes the reaction [Triclosan results in increased secretion of IGFBP1 protein] (PMID 26604029)
- Triclosan inhibits the reaction [Lipopolysaccharides results in increased expression of IL11 mRNA] (PMID 20507366)
- Triclosan inhibits the reaction [Lipopolysaccharides results in increased expression of IL13 mRNA] (PMID 20507366)
- Triclosan inhibits the reaction [Lipopolysaccharides results in increased expression of IL19 mRNA] (PMID 20507366)
- 2-(2-amino-3-methoxyphenyl)-4H-1-benzopyran-4-one inhibits the reaction [Triclosan results in increased expression of IL1B protein] (PMID 38055018)
- [Triclosan co-treated with Cetylpyridinium] inhibits the reaction [IL1B protein results in increased expression of PTGS2 mRNA] (PMID 16253096)
- [Triclosan co-treated with Cetylpyridinium] inhibits the reaction [IL1B protein results in increased secretion of Dinoprostone] (PMID 16253096)
- Triclosan inhibits the reaction [IL1B protein results in increased expression of PTGS2 mRNA] (PMID 16253096)
- Triclosan inhibits the reaction [IL1B protein results in increased secretion of Dinoprostone] (PMID 16253096)
- Triclosan inhibits the reaction [[Tetradecanoylphorbol Acetate co-treated with TNF protein] results in increased expression of IL1B protein] (PMID 9584910)
- Triclosan inhibits the reaction [TNF protein results in increased expression of IL1B mRNA] (PMID 9584910)
- Triclosan inhibits the reaction [TNF protein results in increased expression of IL1B protein] (PMID 9584910)
- Triclosan inhibits the reaction [Lipopolysaccharides results in increased expression of IL1F10 mRNA] (PMID 20507366)
- [Glycochenodeoxycholic Acid co-treated with Deoxycholic Acid co-treated with Chenodeoxycholic Acid co-treated with Glycodeoxycholic Acid co-treated with Glycocholic Acid co-treated with Triclosan] results in increased expression of IL1R1 mRNA (PMID 33819548)
- Triclosan inhibits the reaction [Lipopolysaccharides results in increased expression of IL21 mRNA] (PMID 20507366)
- Triclosan inhibits the reaction [Lipopolysaccharides results in increased expression of IL25 mRNA] (PMID 20507366)
- Triclosan inhibits the reaction [Lipopolysaccharides results in increased expression of IL36B mRNA] (PMID 20507366)
- Triclosan inhibits the reaction [Lipopolysaccharides results in increased expression of IL36G mRNA] (PMID 20507366)
- Triclosan inhibits the reaction [Lipopolysaccharides results in increased expression of IL36RN mRNA] (PMID 20507366)
- Triclosan inhibits the reaction [Lipopolysaccharides results in increased expression of IL37 mRNA] (PMID 20507366)
- 2-(2-amino-3-methoxyphenyl)-4H-1-benzopyran-4-one inhibits the reaction [Triclosan results in increased expression of IL6 protein] (PMID 38055018)
- Triclosan inhibits the reaction [Lipopolysaccharides results in increased expression of IL6 mRNA] (PMID 20507366)
- Triclosan inhibits the reaction [Lipopolysaccharides results in increased expression of IL9 mRNA] (PMID 20507366)
- Triclosan inhibits the reaction [Lipopolysaccharides results in increased expression of INHBA mRNA] (PMID 20507366)
- [Triclosan co-treated with Glycochenodeoxycholic Acid co-treated with Deoxycholic Acid co-treated with Chenodeoxycholic Acid co-treated with Glycodeoxycholic Acid co-treated with Glycocholic Acid] results in increased expression of ISG15 mRNA (PMID 34589561)
- [Triclosan co-treated with Glycochenodeoxycholic Acid co-treated with Deoxycholic Acid co-treated with Chenodeoxycholic Acid co-treated with Glycodeoxycholic Acid co-treated with Glycocholic Acid] results in increased expression of ITIH3 mRNA (PMID 34589561)
- Triclosan inhibits the reaction [IYD protein results in increased metabolism of Monoiodotyrosine] (PMID 33352258)
- [Glycochenodeoxycholic Acid co-treated with Deoxycholic Acid co-treated with Chenodeoxycholic Acid co-treated with Glycodeoxycholic Acid co-treated with Glycocholic Acid co-treated with Triclosan] results in increased expression of JUN mRNA (PMID 33819548)
- Triclosan inhibits the reaction [TNF protein results in increased expression of JUN protein] (PMID 19874453)
- [Triclosan co-treated with Glycochenodeoxycholic Acid co-treated with Deoxycholic Acid co-treated with Chenodeoxycholic Acid co-treated with Glycodeoxycholic Acid co-treated with Glycocholic Acid] results in increased expression of LAMP3 mRNA (PMID 34589561)
- [Progesterone co-treated with Triclosan] results in increased expression of LEFTY1 mRNA (PMID 26604029)
- Triclosan inhibits the reaction [Lipopolysaccharides results in increased expression of LEFTY2 mRNA] (PMID 20507366)
- [Glycochenodeoxycholic Acid co-treated with Deoxycholic Acid co-treated with Chenodeoxycholic Acid co-treated with Glycodeoxycholic Acid co-treated with Glycocholic Acid co-treated with Triclosan] results in decreased expression of MAF mRNA (PMID 33819548)
- [Glycochenodeoxycholic Acid co-treated with Deoxycholic Acid co-treated with Chenodeoxycholic Acid co-treated with Glycodeoxycholic Acid co-treated with Glycocholic Acid co-treated with Triclosan] results in decreased expression of MAP2K6 mRNA (PMID 33819548)
- Triclosan inhibits the reaction [TNF protein results in increased phosphorylation of and results in increased activity of MAPK9 protein] (PMID 19874453)
- [Triclosan co-treated with Glycochenodeoxycholic Acid co-treated with Deoxycholic Acid co-treated with Chenodeoxycholic Acid co-treated with Glycodeoxycholic Acid co-treated with Glycocholic Acid] results in increased expression of MMP10 mRNA (PMID 34589561)
- 3,3'-diindolylmethane inhibits the reaction [Triclosan results in increased expression of MMP2 protein] (PMID 28844962)
- Fulvestrant inhibits the reaction [Triclosan results in increased expression of MMP2 protein] (PMID 28844962)
- Triclosan inhibits the reaction [Progesterone results in decreased expression of MMP3 mRNA] (PMID 26604029)
- 3,3'-diindolylmethane inhibits the reaction [Triclosan results in increased expression of MMP9 protein] (PMID 28844962)
- Fulvestrant inhibits the reaction [Triclosan results in increased expression of MMP9 protein] (PMID 28844962)
- [Progesterone co-treated with Triclosan] results in increased expression of MMP9 mRNA (PMID 26604029)
- [Triclosan co-treated with Glycochenodeoxycholic Acid co-treated with Deoxycholic Acid co-treated with Chenodeoxycholic Acid co-treated with Glycodeoxycholic Acid co-treated with Glycocholic Acid] results in decreased expression of MRC1 mRNA (PMID 34589561)
- [Triclosan co-treated with Glycochenodeoxycholic Acid co-treated with Deoxycholic Acid co-treated with Chenodeoxycholic Acid co-treated with Glycodeoxycholic Acid co-treated with Glycocholic Acid] results in increased expression of MX1 mRNA (PMID 34589561)
- [Triclosan co-treated with Glycochenodeoxycholic Acid co-treated with Deoxycholic Acid co-treated with Chenodeoxycholic Acid co-treated with Glycodeoxycholic Acid co-treated with Glycocholic Acid] results in increased expression of MX2 mRNA (PMID 34589561)
- [Triclosan co-treated with NADP] binds to NMRAL1 protein (PMID 25526675)
- [Glycochenodeoxycholic Acid co-treated with Deoxycholic Acid co-treated with Chenodeoxycholic Acid co-treated with Glycodeoxycholic Acid co-treated with Glycocholic Acid co-treated with Triclosan] results in increased expression of NR0B2 mRNA (PMID 33819548)
- [Glycochenodeoxycholic Acid co-treated with Deoxycholic Acid co-treated with Chenodeoxycholic Acid co-treated with Glycodeoxycholic Acid co-treated with Glycocholic Acid co-treated with Triclosan] results in decreased expression of NR1H4 mRNA (PMID 33819548)
- Triclosan binds to and results in increased activity of NR1I2 protein (PMID 16054614, 33049310)
